MNXR134887: 7-methyl-3-hydroxy-octanoyl-ACP hydro-lyase

Reaction: 7-methyl-3-hydroxy-octanoyl-ACP = 7-methyl-trans-oct-2-enoyl-ACP + H2O
Not balanced or not checked.
Compounds:
- 7-methyl-3-hydroxy-octanoyl-ACP (MNXM10422; seedM:cpd11526)
- 7-methyl-trans-oct-2-enoyl-ACP (MNXM8210; seedM:cpd11527)
- H2O (WATER; mnx:WATER), H2O, charge 0, SMILES [H]O[H]
EC numbers: 4.2.1.0

The same reaction in each source database:
- ModelSEED rxn05390 (7-methyl-3-hydroxy-octanoyl-ACP hydro-lyase): 7-methyl-3-hydroxy-octanoyl-ACP = H2O + 7-methyl-trans-oct-2-enoyl-ACP
